STRADB: innate immunity interactions
Curated in InnateDB. Organism: Homo sapiens.

STRADB physically interacts with MAP3K7 (physical interaction). anti tag coimmunoprecipitation, kidney cell line, PMID 12048196; coimmunoprecipitation, kidney cell line, PMID 12048196
STRADB physically interacts with XIAP (physical interaction). two hybrid, PMID 12048196; gst pull down, PMID 12048196; pull down, PMID 12048196
TRAF6 physically interacts with STRADB (physical interaction). anti tag coimmunoprecipitation, kidney cell line, PMID 12048196; coimmunoprecipitation, kidney cell line, PMID 12048196